Reaction: a quinol + NH4(+) + a 2-oxocarboxylate = a quinone + a D-alpha-amino acid + H2O
Not balanced or not checked.

The same reaction in each source database:
- Rhea: a D-alpha-amino acid + a quinone + H2O = a 2-oxocarboxylate + a quinol + NH4(+)

Names: D-amino acid dehydrogenase (quinone)
EC numbers: 1.4.5.1 (D-amino acid dehydrogenase (quinone))
Source identifiers: Rhea 45996
MetaNetX MNXR168784
